Reaction: H2O + Lys-Gly-Gly <-> Lysine + Gly-Gly (SABIO-RK)

Pyrococcus furiosus: aminopeptidase Y (EC 3.4.11.15), PF1861 (Q8TZW4). Source: Characterization of a novel zinc-containing, lysine-specific aminopeptidase from the hyperthermophilic archaeon Pyrococcus furiosus (PMID 15743956).
  - H2O + Lys-Gly-Gly => Gly-Gly + Lysine; pH 8, 100 °C; kcat 305 s^-1, concentration(Lys-Gly-Gly) 0 to 0.01 M, kcat/Km(Lys-Gly-Gly) 1.69e+05 M^-1 s^-1, Vmax 0.01128 mol s^-1 g^-1, Km(Lys-Gly-Gly) 0.0018 M
  - Lys-Gly-Gly + H2O => Gly-Gly + Lysine; recombinant; pH 8, 100 °C; Vmax 0.03833 mol s^-1 g^-1, Km(Lys-Gly-Gly) 0.0027 M, kcat/Km(Lys-Gly-Gly) 5.4e+05 M^-1 s^-1, kcat 1460 s^-1, concentration(Lys-Gly-Gly) 0 to 0.01 M